POLR1H: pathway-derived functional interactions
Reactome functional interaction network. Organism: Homo sapiens.

POLR1H acts on and is acted on by [activation, catalysis] H3-3A, H3C1, H3C15, H4C1.
POLR1H is acted on by [activation] CBX3, GSK3B.
POLR1H is functionally linked, without direction, to [same complex, shared input] BAZ1B, CAVIN1, CCNH, CDK7, DDX21, DEK, EP300, ERCC2, ERCC3, ERCC6, GTF2H1, GTF2H2, GTF2H3, GTF2H4, GTF2H5, KAT2A, KAT2B, MNAT1, MYBBP1A, MYO1C, POLR1A, POLR1B, POLR1C, POLR1D, POLR1E, POLR1F, POLR1G, POLR2E, POLR2F, POLR2H, POLR2K, POLR2L, RRN3, SF3B1, SMARCA5, TAF1A, TAF1B, TAF1C, TAF1D, TBP, TTF1, UBTF.
POLR1H is functionally linked, without direction, to [shared input] ACTB.